MIR1184-1 (Homo sapiens): relations recorded in Comparative Toxicogenomics Database

MIR1184-1 is affected by Radon [PMID 23294299]; paraquat [PMID 25314302].